Pathway figure: Updated role of ABA in seed maturation, dormancy, and germination
Paper: Updated role of ABA in seed maturation, dormancy, and germination. Faiza Ali, et al. J Adv Res. 2022 Jan;35:199-214. PMC8721241, F1

Caption: Regulation of seed development and dormancy by ABA biosynthesis through the carotenoid pathway started from β-carotene (C40). The complete ABA synthesis process takess place in plastids and cytoplasm where ZEAXANTHIN EPOXIDASE (VPs, ZEP, ABA1/2) converts zeaxanthin into antheraxanthin and all trans-violaxanthin. ABA4 catalyzes the conversion from all-trans-violoxanthin to the all-trans-neoxanthin. The conversion of xanthoxin from 9′-cis-neoxanthin and 9′-cis-violaxanthin is exerted by VP14 and NCEDs (NINE-CIS-EPOXYCAROTENOID DIOXYGENASE), among which the NCEDs display different subcellular localization of plastid or cytoplasm. The oxidation of abscisic aldehyde by AAO3 (ABSCISIC ALDEHYDE OXIDASE3) is responsible for the conversion from abscisic aldehyde into ABA, which in turn induces and maintains seed dormancy. But, it is yet unknown of the factors responsible for the conversion from all-trans-violoxanthin /all-trans-neoxanthin to 9-cis-violoxanthin/9-cis-neoxanthin.
